A simplified scheme of the tetrapyrrole biosynthesis pathway of higher plants
FLU: A negative regulator of chlorophyll biosynthesis in Arabidopsis thaliana. Rasa Meskauskiene, et al. Proc Natl Acad Sci U S A. 2001 Oct 23;98(22):12826-12831. PMC60138, F5

A simplified scheme of the tetrapyrrole biosynthesis pathway of higher plants. It predicts two metabolic feedback loops, one that is controlled by free heme and a second that depends on FLU. Enzymes that may be subject to control have been indicated. As shown by question marks, there are several possibilities of how FLU could regulate ALA synthesis.
